Metabolomic Quantitative Trait Loci (mQTL) Mapping Implicates the Ubiquitin Proteasome System in Cardiovascular Disease Pathogenesis
Metabolomic Quantitative Trait Loci (mQTL) Mapping Implicates the Ubiquitin Proteasome System in Cardiovascular Disease Pathogenesis. William E. Kraus, et al. PLoS Genet. 2015 Nov;11(11):e1005553. PMC4634848, F4

. Representation of metabolomics, GWAS, eQTL, and methylation leading to convergence on ER stress as a pathway for CVD event pathogenesis.
